# Conjugated bile acid hydrolase (gene CBH, UniProt P54965, HMDBP12665); also called CBAH, Bile salt hydrolase, CBAH-1, Choloylglycine hydrolase, BSH

Organism: Clostridium perfringens str. 13
EC: 2.3.1.-, 3.5.1.24, 3.5.1.-
Specific function: Bile salt hydrolase that catalyzes the deconjugation of glycine- and taurine-linked bile salts, which occurs naturally in the intestines of humans, releasing amino acid residues and deconjugated bile salts (bile acids). Can hydrolyze the amid bond in major human bile salts, such as glycocholate (GCA), taurocholate (TCA) and taurodeoxycholate (TDCA) (PubMed:7618863, PubMed:15823032). Shows a slight preference for taurine-conjugated bile acids as substrates (PubMed:7618863).
Domains: CBAH (PF02275)

## Pathways
bile acid biosynthesis; Secondary bile acid biosynthesis (map00121)

## Associated metabolites
Bile acid

## Gene Ontology
Biological process: bile acid biosynthetic process
Molecular function: chenodeoxycholoyltaurine hydrolase activity; choloylglycine hydrolase activity

## References
PMID 11792842, PMID 7618863, PMID 15823032